Ortholog: U1 small nuclear ribonucleoprotein 70kDa
KEGG ortholog K11093
Symbol: SNRP70

[Pathways]
  Spliceosome (map03040)

[Functional classification]
  KEGG Orthology (KO) > Brite Hierarchies > Protein families: genetic information processing > Spliceosome
  Spliceosome > Complex A > U1 snRNP components > U1 snRNP specific factors
  Spliceosome > Complex B > U1 snRNP components > U1 snRNP specific factors

[Genes in model organisms]
  Homo sapiens (human): SNRNP70
  Mus musculus (house mouse): Snrnp70
  Drosophila melanogaster (fruit fly): snRNP-U1-70K
  Caenorhabditis elegans (nematode): rnp-7
  Saccharomyces cerevisiae (budding yeast): SNP1
  Arabidopsis thaliana (thale cress): U1-70K
  Rattus norvegicus (rat): Snrnp70
  Danio rerio (zebrafish): snrnp70
  Schizosaccharomyces pombe (fission yeast): usp101
  Oryza sativa japonica (Japanese rice): 4347985

[References]
  Newo AN et al. Proteomic analysis of the U1 snRNP of Schizosaccharomyces pombe reveals three essential organism-specific proteins. Nucleic Acids Res 35:1391-401 (2007) doi:10.1093/nar/gkl1144
